Curated chemical-gene interactions, Comparative Toxicogenomics Database
Organism: Mus musculus

Interactions in context:
- the compound promotes the reaction [Lipopolysaccharides results in increased expression of HMOX1 protein] (PMID 24003391)
- the compound inhibits the reaction [Lipopolysaccharides results in increased expression of PTGS2 protein] (PMID 24003391)

Compound: S Ht31 (MeSH C400087)
